A KEGG ortholog group

## Pathways
* Virion - Bacteriophages T4 and T7 (map03259)

## Functional classification
* KEGG Orthology (KO) > Brite Hierarchies > Viral protein families > Viral proteins
* Viral proteins > dsDNA viruses (phages) > Escherichia phage

This ortholog is Autographiviridae major head protein.
KEGG ortholog K26940
Symbol: gp10

## References
* Dunn JJ and Studier FW. Complete nucleotide sequence of bacteriophage T7 DNA and the locations of T7 genetic elements. J Mol Biol 166:477-535 (1983) PMID:6864790
* Ionel A et al. Molecular rearrangements involved in the capsid shell maturation of bacteriophage T7. J Biol Chem 286:234-42 (2011) doi:10.1074/jbc.M110.187211
